1-Hexacosanol (cpd05293) in ModelSEED biochemistry

formula C26H54O, charge 0, mass 382.0; SMILES CCCCCCCCCCCCCCCCCCCCCCCCCCO; InChIKey IRHTZOCLLONTOC-UHFFFAOYSA-N

Synonyms: Hexacosan-1-ol; ceryl alcohol; cerylic alcohol; hexacosan-1-ol; hexacosyl alcohol; n-hexacosanol

KEGG C08381; MetaCyc CPD-7871

Consumed in:
- NADP + 1-Hexacosanol <=> NADPH + H+ + hexacosanal (rxn36117, EC 1.1.1.71)
- NAD + 1-Hexacosanol <=> NADH + H+ + hexacosanal (rxn36118, EC 1.1.1.71)
- NADP + 1-Hexacosanol <=> NADPH + 3 H+ + 20-hexacosenal (rxn36119, EC 1.1.1.71)
- NAD + 1-Hexacosanol <=> NADH + 3 H+ + 20-hexacosenal (rxn36120, EC 1.1.1.71)
- NADP + 1-Hexacosanol <=> NADPH + 3 H+ + 5-hexacosenal (rxn36121, EC 1.1.1.71)
- NAD + 1-Hexacosanol <=> NADH + 3 H+ + 5-hexacosenal (rxn36122, EC 1.1.1.71)
- NADP + 1-Hexacosanol <=> NADPH + 5 H+ + 17,20-hexacosadienal (rxn36123, EC 1.1.1.71)
- NAD + 1-Hexacosanol <=> NADH + 5 H+ + 17,20-hexacosadienal (rxn36124, EC 1.1.1.71)
- O2 + 1-Hexacosanol => H2O2 + hexacosanal (rxn37771)